Sulfatide (cpd12830) in ModelSEED biochemistry

formula C25H45NO11RS, charge -1, mass 568.0; SMILES *C(=O)NC(CO[C@@H]1O[C@H](CO)[C@H](O)[C@H](OS(=O)(=O)[O-])[C@H]1O)C(O)/C=C/CCCCCCCCCCCCC

Synonyms: Cerebroside 3-sulfate; GALACTOSYLCERAMIDE-SULFATE; Galactosylceramidesulfate; SM4s; a 3-O-sulfogalactosylceramide; a cerebroside 3-sulfate; a galactosylceramide sulfate; a galactosylceramide-sulfate

KEGG C06125, G11122; MetaCyc Cerebroside-3-sulfates, GALACTOSYLCERAMIDE-SULFATE

Formed in:
- 3-phosphoadenylylsulfate + Cerebroside <=> Adenosine 3-5-bisphosphate + H+ + Sulfatide (rxn06558, EC 2.8.2.11)
- 3-phosphoadenylylsulfate + A-GALACTOSYLCERAMIDE <=> Adenosine 3-5-bisphosphate + H+ + Sulfatide (rxn19751, EC 2.8.2.11)
- 3-phosphoadenylylsulfate + Cerebrosides <=> Adenosine 3-5-bisphosphate + H+ + Sulfatide (rxn43804)
Consumed in:
- H2O + Sulfatide <=> Sulfate + H+ + Cerebroside (rxn06798, EC 3.1.6.1, 3.1.6.8)
- H2O + Sulfatide <=> Sulfate + H+ + A-GALACTOSYLCERAMIDE (rxn19286, EC 3.1.6.8)
- H2O + Sulfatide <=> Sulfate + H+ + Cerebrosides (rxn45755, EC 3.1.6.8)